# DVU0379 regulon

Organism: Desulfovibrio salexigens DSM 2638
Source: RegPrecise 3
Regulator type: Transcription factor
Size: 6 genes in 1 operons
Method: comparative genomics reconstruction; positions are relative to the first gene's start codon

Regulated operons:
- Desal_1359-Desal_1360-Desal_1361-Desal_1362-trxB-Desal_1364. Site: ATGTTGCATTTGCAACGG at -154 (score 6.3). Genes: Desal_1359: Na+/H+ antiporter NhaC; Desal_1360: sulfatase, putative; Desal_1361: transcriptional regulator, Crp/Fnr family; Desal_1362: Thioredoxin domain protein; trxB (Desal_1363): Thioredoxin reductase (EC 1.8.1.9); Desal_1364: hypothetical protein.

Biological process: Uranium reduction
Regulator family: CRP
Regulator locus tag: Desal_1361
Regulog: DVU0379 - Desulfovibrionales
